# GRIK2(dimer)-GRIK5(dimer) heterotetramer

Organism: Homo sapiens
Source: CORUM
Cell line: HEK293 cells
Purification: western blot; x-ray crystallography
Reference: PMID 21791290

Native glutamate receptor ion channels are usually tetrameric assemblies containing two or more different subunits. Kainate receptors can form functional homomeric ion channels. The KA1 and KA2 subunits are obligate heteromers which function only in combination with GluR5-7. GluR6 (=GRIK2) assembles as both homodimer and homotetramer, GluR6 and KA2 (=GRIK5) coassemble as both heterodimers and heterotetramers with a 2:2 stoichiometry of assembly (PMID: 21791290).

Subunits (2):
- GRIK2 (glutamate ionotropic receptor kainate type subunit 2): Glutamate receptor ionotropic, kainate 2; 2 copies
- GRIK5 (glutamate ionotropic receptor kainate type subunit 5): Glutamate receptor ionotropic, kainate 5; 2 copies

Synonyms: GLUR6-KA2 heterotetramer
Functions: glutamate-gated receptor activity; kainate selective glutamate receptor activity; kainate selective glutamate receptor complex
Drugs: Topiramate is an FDA-approved GRIK5 inhibitor employed as an antiepileptic drug and is used to manage seizures and prevent migraines (PMID: 34872356). It reduces membrane depolarization by AMPA/Kainate receptors. The efficacy of topiramate in migraine is likely due to inhibitory effects on the AMPA and kainate subtypes of glutamate receptors and, to a lesser extent, voltage-gated calcium channels (PMID: 32119417). Topiramate was also found to alter the gut microbiome to aid in its anti-seizure effect (PMID: 37942078).
